Gonadal Dysgenesis, 46,XX
Organism: Homo sapiens
Source: DisGeNet, disease

Members (6):
BMP15, FSHR, NR5A1, NUP107, PSMC3IP, SPIDR